Type: synthetic organic

Targets:
- mGlu2 receptor [Grm2] (allosteric modulator, positive; pEC50 7.9; rat; PMID 20947638)
- mGlu2 receptor [GRM2] (allosteric modulator, positive; pEC50 7.7; human; PMID 20947638)

Ligand: THIIC